Ortholog: protein AbiQ
KEGG ortholog K19167
Symbol: abiQ

Functional classification
- KEGG Orthology (KO) > Brite Hierarchies > Protein families: signaling and cellular processes > Prokaryotic defense system
- Prokaryotic defense system > Toxin-antitoxin system (TA system) > Type III TA system > AbiQ system

References
- Samson JE et al. Structure and activity of AbiQ, a lactococcal endoribonuclease belonging to the type III toxin-antitoxin system. Mol Microbiol 87:756-68 (2013) doi:10.1111/mmi.12129
